Putrescine biosynthesis II

Organism: Oryza sativa
Source: Plant Reactome R-OSA-1119304; GO: obsolete putrescine biosynthetic process from arginine (GO:0033388)

Parent pathway: Amine and polyamine biosynthesis

putrescine biosynthesis II
Developed by Gramene.org

Steps in order:

(1) Arginine decarboxylase
Reaction: L-Arg → CO2 + AGM
Location: cytosol
Enzyme or catalyst: arginine decarboxylase, arginine decarboxylase activity (EC 4.1.1.19)
Where:
  L-Arg = L-argininium(1+)
  AGM = agmatinium(2+)
  arginine decarboxylase = any of arginine decarboxylase (LOC_OS08G33620.1) (OsJ_27424), pyridoxal-dependent decarboxylase protein (LOC_OS06G04070.1) (ADC1), pyridoxal-dependent decarboxylase protein (LOC_OS04G01690.1) (ADC2)
Followed by: step 2
Leads on, in another pathway, to: Agmatinase (in Putrescine biosynthesis I)

(2) Agmatine deiminase
Reaction: AGM + H2O → NH3 + N-Carbamoylputrescine
Location: cytosol
Enzyme or catalyst: agmatine deiminase (LOC_OS04G39210.1), agmatine deiminase activity (EC 3.5.3.12)
Followed by: step 3

(3) N-carbamoylputrescine amidase
Reaction: N-Carbamoylputrescine + H2O → Putrescine + CO2 + NH3
Location: cytosol
Enzyme or catalyst: N-carbamoylputrescine amidase (LOC_OS02G33080.1) (CPA), N-carbamoylputrescine amidase activity (EC 3.5.1.53)
Where:
  Putrescine = 1,4-butanediammonium
Leads on, in another pathway, to: Spermidine synthase (in Spermidine biosynthesis)

Genes (5): ADC1, ADC2, CPA, LOC_OS04G39210, OsJ_27424